deamino-NAD+ nucleotidohydrolase
KEGG reaction R03004

## Equation
Deamino-NAD+ + H2O <=> AMP + Nicotinate D-ribonucleotide

## Compounds
  H2O (C00001, H2O)
  AMP (C00020, C10H14N5O7P)
  Deamino-NAD+ (C00857, C21H27N6O15P2)
  Nicotinate D-ribonucleotide (C01185, C11H15NO9P)

## Substrate-product pairs
  AMP / Deamino-NAD+ (RC00002)
  Deamino-NAD+ / Nicotinate D-ribonucleotide (RC00002)

## Pathways
  Nicotinate and nicotinamide metabolism (map00760)
  Metabolic pathways (map01100)

## Enzymes
  NAD+ diphosphatase (EC 3.6.1.22)
  3.6.1.20 5'-acylphosphoadenosine hydrolase (EC 3.6.1.9)

## Orthologs
  ectonucleotide pyrophosphatase/phosphodiesterase family member 1/3 (ENPP1_3, CD203, K01513): human ENPP1, ENPP3; Arabidopsis AT4G29680
  NAD+ diphosphatase (NUDT12_13, nudC, K03426): human NUDT13, NUDT12; budding yeast NPY1; Arabidopsis NUDX19; E. coli nudC
  nucleoside triphosphate diphosphatase (mazG, K04765): E. coli mazG
  ADP-ribose/NAD+ diphosphatase (NUDT2_6_7_10, K26956): Arabidopsis NUDT6, NUDT7, NUDT10, NUDT2
